Organism: Homo sapiens
Source: PhosphoSitePlus kinase-substrate dataset
Notation: residue and position, then seven residues on each side, with modifiable residues in lower case

Substrates (5):
- ARHGDIA (Rho GDP dissociation inhibitor alpha): S174 kGMLARGsYsIkSRF in Rho_GDI (in vivo and in vitro)
- CDK16 (cyclin dependent kinase 16): S12 KKIKRQLsMtLRGGr (in vivo and in vitro)
- MAPT (microtubule associated protein tau): S262 NVKskIGstENLkHQ in Tubulin-binding (in vivo); S356 rVQskIGsLDNItHV in Tubulin-binding (in vivo)
- PRKAA1 (protein kinase AMP-activated catalytic subunit alpha 1): T183 sDGEFLRtsCGsPNy in Pkinase (in vitro)
- TSC2 (TSC complex subunit 2): S1387 QPLsKssssPELQtL (in vitro)

Kinase: BRSK2 (BR serine/threonine kinase 2)
